MASH (Metabolism and immune response)
TREM2 in MASH: integrating lipid metabolism and immune response. Shuyi Shi, et al. Front Immunol. 2025;16(NA). PMC12237660, F1

Mechanism of MASH (Metabolism and immune response). The main sources of fatty acids in the liver include fat mobilization from white adipose tissue, dietary intake, de novo lipogenesis from carbohydrates (especially fructose), and SCFAs generated by gut microbiota through the fermentation of undigested carbohydrates. During the progression of MASH, due to the dual effects of insulin resistance and inflammation, white adipose tissue generates fatty acids through lipolysis, which enter the bloodstream and subsequently reach the liver. De novo lipogenesis requires the participation of a series of enzymes, including ACC, FAS, and SCD1. These enzymes are regulated by SREBP-1c. The fatty acids generated through these pathways enter the liver, leading to continuous lipid accumulation and the formation of toxic lipids. The accumulation of toxic lipids causes ER stress, oxidative stress, and mitochondrial dysfunction in the liver, eventually resulting in hepatocyte death. DAMPs are molecules released during cell damage or death and serve as “signals” of cellular injury or stress. These molecules activate KCs, triggering liver immune responses and the release of inflammatory cytokines. Additionally, Kupffer cells can activate HSCs to release collagen fibers. Kupffer cells have another key characteristic that can phagocytose lipids and dead cells, ultimately leading to their exhaustion, while monocyte-derived macrophages from the bone marrow are recruited into the liver. On one hand, these monocyte-derived macrophages differentiate into CCR2+ pro-inflammatory macrophages and monocyte-derived KCs to replenish KC pool. On the other hand, with the focus of this review, they differentiate into TREM2+ macrophages, also known as LAMs, which regulate liver lipid metabolism, inhibit chronic liver inflammation and reverse the progression of MASH. Meanwhile, TREM2-expressing KCs are also present during MASH. MASH, Metabolic dysfunction-Associated Steatohepatitis; SCFAs, short-chain fatty acids; ACC, acetyl-CoA carboxylase; FAS, fatty acid synthase; SADS, stearoyl-CoA desaturase; SREBP-1c, sterol regulatory element-binding protein-1c; ER, endoplasmic reticulum; DAMPs, damage-Associated Molecular Patterns; TREM2, Triggering receptor expressed in myeloid cells 2; KCs, Kupffer cells; HSCs, hepatic stellate cells; LAMs, lipid-associated macrophages

Candidate Homo sapiens genes, from OCR of the figure and alias matching: FAS, TREM2, CCR2
